Organism: Mus musculus

Receptors in cell-cell communication lists:
1. Itga9+Itgb1: listed by Baccin 2020; secreted ligand; curators' verdict: correct; PMID 16988024

Ligand: Vegfc|Vegfd